Organism: Homo sapiens
Source: UniProt tissue, tissue

Members (7):
- ADGRE5, CRNN, FMR1NB, FOXA1, NLRP3, S100A8, S100A9

Category: Esophageal